Pathway figure: Cancer therapeutic approaches targeting apoptosis pathways
Paper: Targeting apoptosis in cancer therapy. Benedito A. Carneiro, et al. Nat Rev Clin Oncol. ;17(7):395-417. PMC8211386, F2
Possible Homo sapiens genes, matched automatically to the figure's text: FADD, MCL1, BAX, KRAS, BAD, DRD2, CLPP, MDM2, ATF4
Possible Mus musculus genes, matched automatically to the figure's text: Fadd, Mcl1, Bax, Kras, tk, Bad, Drd2, Clpp, Mdm2, Atf4

Caption: Death receptors 4 and 5 (DR4, DR5) can be activated by agonist antibodies such as mapatumumab, conatumumab, Apo2L/TRAIL, ABBV-621 and GEN1029, fusion protein of recombinant TRAIL with IgG1 (MM-201) or pegylated recombinant TRAIL (TLY012). BH3 mimetics bind to anti-apoptosis BCL-2 family members (BCL-2, BCL-XL, MCL1) leading to activation of BAX and BAK that form pores in the outer mitochondrial membrane resulting in release of cytochrome C. Selective inhibitors of BCL-2 (venetoclax, S55746, APG-2575), BCL-XL (ABBV-155) and MCL1 (AMG-176, S64315, AZD5991) have reached clinical trials. Modulation of growth signaling pathways also induces apoptosis and combinations of MEK inhibitors with navitoclax (BCL-2/BCL-XL inhibitor) are being investigated in clinical trials. Pro-survival pathways such as AKT and MEK inhibit apoptosis by phosphorylation of proapoptotic proteins such as BAD (BCL-2-associated agonist of cell death) and BIM (BCL-2-interacting mediator of cell death). Strategies targeting the p53 pathway to induce apoptosis include MDM2 inhibitors (i.e., idasanutlin, AMG-232, APG-115, DS-302b, BI-907828, ALRN-6924). The ONC201 which has a three-ring imipridone structure has been found to bind to dopamine receptors DRD2 and DRD3 as well as the mitochondrial caseinolytic protease P (CIpP) leading to activation of integrated stress response protein ATF4 ,. ATF4 activation by ONC201 leads to CHOP-dependent DR5 upregulation and cell death ,. The relationship between ClpP and the other pathways engaged by ONC201 remains under study although the binding appears to be upstream of ATF4 activation (Lanlan Zhou and W.S.E-D., unpublished observations). SMAC (second mitochondria-derived activator of caspase) is released from mitochondria together with cytochrome c. Cytochrome s forms the apoptosome complex with caspase 9 and APAF-1 (apoptotic protease-activating factor 1). Inhibitors of apoptosis proteins (IAP) prevent caspase activation and this is blocked by SMAC or Omi/HtrA2 which is also released from mitochondria. SMAC mimetics and inhibitors of IAP (i.e., LCL161, birinapant, Debio 1143) have transitioned to clinical trials. tBid: truncated BH-3 interacting domain death agonist; BCL-XL: B cell lymphoma extra-large; MCL1: myeloid cell leukemia 1; BAX: BCL-2 associated X protein; BAK: BCL-2 antagonist/killer; MDM2: mouse double minute 2 protein; DRL: death receptor ligand; ER: endoplasmic reticulum. PERK: PKR-like ER kinase; ATF4: Activating transcription factor 4; CHOP: CCAAT-enhancer-binding protein homologous protein.
